Reaction: NAD+ + D-Apionate <-> NADH + H+ + 3-Oxoisoapionate (SABIO-RK)

Agrobacterium tumefaciens: D-apionate oxidoisomerase (EC 1.1.1.421), apnO (B9JK75). Source: Functional assignment of multiple catabolic pathways for D-apiose (PMID 29867142).
  D-Apionate + NAD+ => NADH + H+ + 3-Oxoisoapionate; rate law Michaelis-Menten; recombinant; 25 °C; kcat/Km(D-Apionate) 9200 M^-1 s^-1, kcat 1.3 ± 0.02 s^-1, Km(D-Apionate) 0.00015 ± 1e-05 M, concentration(NAD+) 0.0015 M
Blautia hydrogenotrophica: D-apionate oxidoisomerase (EC 1.1.1.421), apnO (C0CMQ7). Source: Functional assignment of multiple catabolic pathways for D-apiose (PMID 29867142).
  NAD+ + D-Apionate => 3-Oxoisoapionate + H+ + NADH; rate law Michaelis-Menten; recombinant; 25 °C; kcat/Km(D-Apionate) 1300 M^-1 s^-1, concentration(NAD+) 0.0015 M, Km(D-Apionate) 0.00025 ± 3e-05 M, kcat 0.32 ± 0.01 s^-1
Cupriavidus necator: D-apionate oxidoisomerase (EC 1.1.1.421), apnO (F8GV06). Source: Functional assignment of multiple catabolic pathways for D-apiose (PMID 29867142).
  NAD+ + D-Apionate => H+ + NADH + 3-Oxoisoapionate; rate law Michaelis-Menten; recombinant; 25 °C; concentration(NAD+) 0.0015 M, kcat/Km(D-Apionate) 1800 M^-1 s^-1, Km(D-Apionate) 0.00027 ± 3e-05 M, kcat 0.49 ± 0.01 s^-1
Pectobacterium atrosepticum: D-apionate oxidoisomerase (EC 1.1.1.421), apnO (Q6D8V3). Source: Functional assignment of multiple catabolic pathways for D-apiose (PMID 29867142).
  NAD+ + D-Apionate => H+ + NADH + 3-Oxoisoapionate; rate law Michaelis-Menten; recombinant; 25 °C; Km(D-Apionate) 0.00013 ± 1e-05 M, kcat/Km(D-Apionate) 3600 M^-1 s^-1, concentration(NAD+) 0.0015 M, kcat 0.47 ± 0.01 s^-1